Tas2r126 (MGI:MGI:2681273)
GO-CAM causal activity model. Organism: Mus musculus.

Annotated activities:
- Tas2r126 acts causally upstream of or within detection of chemical stimulus involved in sensory perception of bitter taste [PMID 11854532]
- Tas2r126 has no recorded molecular function [GO_REF:0000015]